Organism: Bacillus velezensis (strain DSM 23117 / BGSC 10A6 / LMG 26770 / FZB42) (Bacillus amyloliquefaciens subsp. plantarum)

Sub-pathway: UDP from UMP (UMPK route)
Step 1 of 1: Uridylate kinase, gene pyrH (RBAM_016350), UniProt A7Z4S2, EC 2.7.4.22
  UMP + ATP = UDP + ADP [RHEA:24400]
  Regulation: Allosterically activated by GTP. Inhibited by UTP.
  Location: Cytoplasm
  Evidence for the pathway: by sequence model

Sub-pathway: CTP from UDP
Step 2 of 2: CTP synthase, gene pyrG (RBAM_034310), UniProt A7Z9T4, EC 6.3.4.2
  UTP + L-glutamine + ATP + H2O = CTP + L-glutamate + ADP + phosphate + 2 H(+) [RHEA:26426]
  L-glutamine + H2O = L-glutamate + NH4(+) [RHEA:15889]
  UTP + NH4(+) + ATP = CTP + ADP + phosphate + 2 H(+) [RHEA:16597]
  Regulation: Allosterically activated by GTP, when glutamine is the substrate; GTP has no effect on the reaction when ammonia is the substrate. The allosteric effector GTP functions by stabilizing the protein conformation that binds the tetrahedral intermediate(s) formed during glutamine hydrolysis. Inhibited by the product CTP, via allosteric rather than competitive inhibition.
  Evidence for the pathway: by sequence model

Pathway: CTP biosynthesis via de novo pathway (pyrimidine metabolism) in Bacillus velezensis (strain DSM 23117 / BGSC 10A6 / LMG 26770 / FZB42) (Bacillus amyloliquefaciens subsp. plantarum).
